Endocrine signaling pathways affecting longevity
Comparative Endocrinology of Aging and Longevity Regulation. John B. Allard, et al. Front Endocrinol (Lausanne). 2011;2:75. PMC3356063, F1

Endocrine signaling pathways affecting longevity. (A) Role of the conserved IIS signaling pathway in longevity regulation. Insulin-like peptides bind to an insulin/IGF receptor on the plasma membrane. Ligand binding causes dimerization of the receptor, activating the intracellular tyrosine kinase domain. Phosphorylation by the receptor kinase domain activates the PI3 Kinase (PI3K). The signaling activity of PI3K, antagonized by the PTEN phosphatase, activates the Akt kinase. Akt phosphorylates FOXO/DAF-16 which is then sequestered in the cytosol. In the absence of IIS signaling, FOXO translocates to the nucleus and activates transcription of longevity promoting genes. AKT signaling also opposes longevity by activating the TOR pathway, which inhibits autophagy, a pro-longevity process. (B) Endocrine signaling in the C. elegans germline longevity pathway. The germ line stem cells send an unknown signal that allows other tissues to detect that they are present. When the germ line stem cells are ablated, the somatic gonad releases the steroid dafachronic acid that binds to the nuclear hormone receptor DAF-12. It is unclear exactly where DAF-12 acts to receive this signal but the intestine is a possible location. As a result of signaling via DAF-12, DAF-16/FOXO activity increases in the nuclei of intestinal cells. This in turn leads to signaling from the intestine to the other tissues that informs them about status of the DAF-16/FOXO in the intestine. INS-7 promotes IIS signaling which suppresses DAF-16/FOXO activity but DAF-16/FOXO in the intestine can down regulate the expression of INS-7 and this may be one mechanism by which intestinal DAF-16/FOXO controls other tissues. (C) Regulation of longevity by 20-hydroxyecdysone (20E) and juvenile hormone (JH) in insects. JH suppresses reproductive diapause which promotes longevity. JH may also negatively affect longevity in other ways. The receptor(s) to which JH binds is unknown. 20E activates the ecdysone receptor which may reduce longevity. IIS engages in cross talk with both JH and 20E and also reduces longevity via other signaling pathways.

Possible Caenorhabditis elegans genes, matched automatically to the figure's text: daf-2, daf-16, daf-12, ins-7
